pranolium
Rattus norvegicus, Comparative Toxicogenomics Database, MeSH C002616

Effects on cell and tissue processes:
- pranolium inhibits the reaction [Isoproterenol results in decreased glycolytic process], in Myocardium (PMID 3158144)
